Pathway: Cell wall biogenesis
Organism: Halalkalibacterium halodurans (strain ATCC BAA-125 / DSM 18197 / FERM 7344 / JCM 9153 / C-125) (Bacillus halodurans)

Class: Cell wall biogenesis

Member: Polyisoprenyl-teichoic acid--peptidoglycan teichoic acid transferase TagU, gene tagU (BH3670), UniProt Q9K6Q8, EC 2.7.8.-
  Location: Cell membrane; Single-pass type II membrane protein
  Function: May catalyze the final step in cell wall teichoic acid biosynthesis, the transfer of the anionic cell wall polymers (APs) from their lipid-linked precursor to the cell wall peptidoglycan (PG).
  Evidence for the pathway: by sequence model
